MNXR205684: reaction in the MetaNetX namespace

Reaction: 1-(1-Alkenyl)-Sn-Glycero-3-Phosphoethanolamine + H2O = ethanolamine + (2R)-3-[(1Z)-1-Hexadecen-1-yloxy]-2-hydroxypropyl dihydrogen phosphate
Not balanced or not checked.
Compounds:
- 1-(1-Alkenyl)-Sn-Glycero-3-Phosphoethanolamine (MNXM1563730; vmhM:M00223), C7H15NO6P*, charge 0, SMILES [*]C=COC[C@H](O)COP(=O)(O)OCCN
- H2O (WATER; mnx:WATER), H2O, charge 0, SMILES [H]O[H]
- ethanolamine (MNXM218; chebi:57603), C2H8NO, charge 1, SMILES [NH3+]CCO
- (2R)-3-[(1Z)-1-Hexadecen-1-yloxy]-2-hydroxypropyl dihydrogen phosphate (MNXM725112; chebi:177404), C19H39O6P, charge 0, SMILES CCCCCCCCCCCCCC/C=C\OC[C@@H](O)COP(=O)(O)O

The same reaction in each source database:
- VMH HMR_7607: Water + h + 1-(1-Alkenyl)-Sn-Glycero-3-Phosphoethanolamine => Ethanolamine + 1-(1-Alkenyl)-Sn-Glycero-3-Phosphate
